Causal activity model. Organism: Xenopus tropicalis.

1. activity of kpna1 [PMID 30639102]
   is causally upstream of or within step 2 (regulation of cell size) [PMID 30639102]

2. regulation of cell size
   occurs in: cytoplasm [PMID 30639102]

Gene products: kpna1

Model: XB-ART-55635. Importin α Partitioning to the Plasma Membrane Regulates Intracellular Scaling/ PMID:30639102